A pathway in Homo sapiens.

Steps of the pathway:
- GNAQ:G-gamma:G-beta complex leads to GNAQ
- GNAQ:G-gamma:G-beta complex leads to G-gamma:G-beta complex
- GNAQ leads to PLCB3
- PLCB3 modifies PIP2
- PIP2 leads to IP3
- PIP2 leads to DAG
- IP3 leads to Catalytic subunit; Catalytic subunit (PPP3CA:PPP3CB:PPP3CC:PPP3R1:PPP3R2 complex)
- Catalytic subunit; Catalytic subunit (PPP3CA:PPP3CB:PPP3CC:PPP3R1:PPP3R2 complex) leads to NFATC1
- NFATC1 leads to RCAN1
- RCAN1 leads to Angiogenesis
- DAG leads to Conventional; Novel; Atypical; Related PKD; Related PKN (PRKCA, PRKCB, PRKCG, PRKCD, PRKCE, PRKCH, PRKCQ, PRKCI, PRKCZ, PRKD1, PRKD2, PRKD3, PKN1, PKN2, PKN3)
- Conventional; Novel; Atypical; Related PKD; Related PKN (PRKCA, PRKCB, PRKCG, PRKCD, PRKCE, PRKCH, PRKCQ, PRKCI, PRKCZ, PRKD1, PRKD2, PRKD3, PKN1, PKN2, PKN3) leads to ANGPT2
- ANGPT2 leads to Angiogenesis
- ANGPT2 leads to Inflammation

Gene products (25): PLCB3, NFATC1, PPP3CA, PPP3CB, PPP3CC, PPP3R1, PPP3R2, PRKCA, PRKCB, PRKCG, PRKCD, PRKCE, PRKCH, PRKCQ, PRKCI, PRKCZ, PRKD1, PRKD2, PRKD3, PKN1, PKN2, PKN3, ANGPT2, RCAN1, GNAQ

Small molecules: PIP2 (CHEBI:18348), DAG (CHEBI:18035), IP3 (CHEBI:16595)

This is the pathway: GNAQ p.R183Q drives capillary malformation
Organism: Homo sapiens. WikiPathways WP5501.
Classified as: disease pathway; vascular disease; endothelial cell; Sturge-Weber syndrome

"Gαq-R183Q, when expressed in ECs [endothelial cells], establishes constitutively active PLCB3 signaling that leads to increased ANGPT2 and a pro-angiogenic, pro-inflammatory phenotype. EC-R183Q are sufficient to form enlarged [capillary malformation, CM]-like vessels in mice, and suppression of ANGPT2 prevents the enlargement. Our study provides the first evidence that endothelial Gαq-R183Q is causative for CM and identifies ANGPT2 as a contributor to CM vascular phenotype."  Derived from https://pmc.ncbi.nlm.nih.gov/articles/PMC8702487/.

Diagram labels: Endothelial cell; R183Q "ON"; Calcineurin; PKC
Notes on components:
- RCAN1: "DSCR1.4" originally
References:
- Huang L et al. (2022) Endothelial GNAQ p.R183Q Increases ANGPT2 (Angiopoietin-2) and Drives Formation of Enlarged Blood Vessels. Arterioscler Thromb Vasc Biol. PMID 34670408